Pathway: glutathione biosynthesis
Organism: Buchnera aphidicola subsp. Acyrthosiphon pisum (strain Tuc7)

Class: Sulfur metabolism

Sub-pathway: glutathione from L-cysteine and L-glutamate
Step 1 of 2: Glutamate--cysteine ligase, gene gshA (BUAPTUC7_401), UniProt B8D7U0, EC 6.3.2.2
  L-cysteine + L-glutamate + ATP = gamma-L-glutamyl-L-cysteine + ADP + phosphate + H(+) [RHEA:13285]
  Evidence for the pathway: by sequence model
